Compound: UDP-L-arabinofuranose
KEGG compound C18094
Also called: UDP-beta-L-arabinofuranose

Properties
* Formula: C14H22N2O16P2
* Exact mass: 536.0445
* Mol weight: 536.28

Reactions
* UDP-L-arabinofuranose + Arabinan <=> Arabinan + UDP (R03078)
* UDP-L-arabinose <=> UDP-L-arabinofuranose (R09009, EC 5.4.99.30, 5.4.99.9)

Pathways
* Amino sugar and nucleotide sugar metabolism (map00520)
* Metabolic pathways (map01100)
* Biosynthesis of nucleotide sugars (map01250)

Classification
* Nucleotide sugars [br08020.html] > Monosaccharides vs nucleotides

Cross-references
* PubChem: 96024311
* ChEBI: 81497
* J-GLOBAL: J2.542.334H
